One subsystem of OptFlux repository model iOD907, a genome-scale metabolic model of Kluyveromyces lactis NRRL Y-1140: 1 reaction and 1 gene.

1. R00768 C3 (L-Glutamine+D-Fructose6-phosphate=>L-Glutamate+D-Glucosamine6-phosphate), EC 2.6.1.16
   C00085_D-Fructose 6-phosphate_C6H13O9P + C00064 L-Glutamine => C00025 L-Glutamate + C00352_D-Glucosamine 6-phosphate_C6H14NO8P  (cytoplasmic)
   Genes: GFA1_KLULA_KLLA0F13596g
   KEGG R00768

Subsystem: Alanine, aspartate and glutamate metabolism and Amino sugar and nucleotide sugar metabolism